RHEA:13745: ascopyrone M = microthecin

Left side:
- ascopyrone M: CHEBI:50070; formula C6H8O4, charge 0; SMILES O=C1CO[C@H](CO)C=C1O
Right side:
- microthecin: CHEBI:51835; formula C6H8O4, charge 0; SMILES O=C1C=CCOC1(O)CO
Reaction SMILES (left to right): O=C1CO[C@H](CO)C=C1O>>O=C1C=CCOC1(O)CO
Status: approved, chemically balanced.
Cross-references: MetaCyc RXN-8986; KEGG R09695
Comment: RHEA:13745 part of RHEA:12100

Enzymes curated in Swiss-Prot (1 proteins, 1 organisms):
- Phanerodontia chrysosporium (White-rot fungus) (Sporotrichum pruinosum): Aldos-2-ulose dehydratase (P84193; physiological direction left-to-right; experimental; PMID:15716041)

Literature: PMID:15110094, PMID:16822618, PMID:15716041
